Type: synthetic organic, approved drug

Targets:
1. cyclin dependent kinase 4 [CDK4] (inhibitor, inhibition; pIC50 8.7; human)
2. cyclin dependent kinase 6 [CDK6] (inhibitor, inhibition; pIC50 7.7; human)

Ligand: tibremciclib